formylmethionyl-leucyl-phenylalanine methyl ester
Homo sapiens, Comparative Toxicogenomics Database, MeSH C042932

Formylmethionyl-leucyl-phenylalanine methyl ester results in increased expression of protein:
- ITGB2 (PMID 9605577)

Interactions in context:
- Resveratrol analog inhibits the reaction [formylmethionyl-leucyl-phenylalanine methyl ester results in increased expression of ITGB2 protein] (PMID 9605577)
